Phthiotriols (cpd37196) in ModelSEED biochemistry

formula C26H52O3R2, charge 0; SMILES *CCCCCCCCCCCCCCC[C@@H](O)C[C@H](O)CCCC[C@H](C)[C@H](O)C*

Synonyms: a phthiotriol

MetaCyc Phthiotriols

Consumed in:
- NADP + Phthiotriols <=> NADPH + H+ + Phthiodiolones (rxn46720)
- S-Adenosyl-L-methionine + Phthiotriols <=> S-Adenosyl-homocysteine + H+ + Phthiocerols (rxn48220)